Organism: Homo sapiens
Source: HPMR, mainclass

Members (9):
1. BOC, CDON, DCC, NEO1, RASSF8, UNC5A, UNC5B, UNC5C, UNC5D

Category: Netrin receptors